An enzyme

## Reaction
* GDP-alpha-D-mannose + N-acetyl-beta-D-glucosaminyl-(1->4)-N-acetyl-alpha-D-glucosaminyl-diphosphodolichol = GDP + beta-D-mannosyl-(1->4)-N-acetyl-beta-D-glucosaminyl-(1->4)-N-acetyl-alpha-D-glucosaminyl-diphosphodolichol

## Reactions in KEGG
* GDP-D-mannose + N,N'-Chitobiosyldiphosphodolichol <=> GDP + G00003 (R05972)
* GDP-mannose + N,N'-Diacetylchitobiosyldiphosphodolichol <=> GDP + beta-D-Mannosyldiacetylchitobiosyldiphosphodolichol (R04502)

## Substrates
* GDP-alpha-D-mannose; N-acetyl-beta-D-glucosaminyl-(1->4)-N-acetyl-alpha-D-glucosaminyl-diphosphodolichol

## Products
* GDP; beta-D-mannosyl-(1->4)-N-acetyl-beta-D-glucosaminyl-(1->4)-N-acetyl-alpha-D-glucosaminyl-diphosphodolichol

## Pathways
* N-Glycan biosynthesis (map00510)
* Various types of N-glycan biosynthesis (map00513)
* Metabolic pathways (map01100)

The enzyme described above: chitobiosyldiphosphodolichol beta-mannosyltransferase
EC 2.4.1.142
Class: Transferases > Glycosyltransferases > Hexosyltransferases
Systematic name: GDP-alpha-D-mannose:N-acetyl-beta-D-glucosaminyl-(1->4)-N-acetyl-alpha-D-glucosaminyl-diphosphodolichol 4-beta-D-mannosyltransferase (configuration-inverting)
Also called: guanosine diphosphomannose-dolichol diphosphochitobiose mannosyltransferase; GDP-mannose-dolichol diphosphochitobiose mannosyltransferase; GDP-mannose:chitobiosyldiphosphodolichol beta-D-mannosyltransferase

## Orthologs
* beta-1,4-mannosyltransferase (ALG1, K03842): human ALG1; budding yeast ALG1; Arabidopsis AT1G16570

## History
* EC 2.4.1.142 created 1984, modified 2001

## References
* Sharma CB et al. Solubilization and characterization of the initial enzymes of the dolichol pathway from yeast. Eur J Biochem 126:319-25 (1982) PMID:6215245
* Takahashi T et al. Cloning of the human cDNA which can complement the defect of the yeast mannosyltransferase I-deficient mutant alg 1. Glycobiology 10:321-7 (2000) PMID:10704531
